Organism: Homo sapiens

Regulation collected from pathway and interaction resources:
AKT1 (RAC-alpha serine/threonine-protein kinase) acts on [this gene product] [PhosphoSite, iPTMnet; PMID 26170450]
CRBN+CUL4A+DDB1+RBX1 complex inhibits [this gene product] [SIGNOR; PMID 26170450]
ELF1 (ETS-related transcription factor Elf-1) induces transcription of [this gene product] [ExTRI, HTRI, HTRIdb, NTNU.Curated, DoRothEA confidence D; PMID 18314487, 23284001]
AR (Androgen receptor) regulates transcription of [this gene product] [HTRIdb; PMID 20610535]
ELK1 (ETS domain-containing protein Elk-1) induces transcription of [this gene product] [ExTRI, NTNU.Curated; PMID 18314487]
Phosphorylation at Ser48 by AKT1 [PhosphoSite]
Binding partners, no direction known: BCL9 [BioGRID, HINT, HPRD, IntAct, SPIKE; PMID 17113272, 11955446, 14612447, 21399610]; KAT2A+SAP130+SUPT3H+SUPT7L+TADA1+TADA2A+TADA3+TAF10+TAF12+TAF5L+TAF6L+TAF9+TRRAP+USP22 [SPIKE; PMID 20937768]; KMT2B [SPIKE; PMID 20937768]; KMT2D [SPIKE; PMID 20937768]

Intercellular roles and location: intracellular

Target: PYGO2
Identifier: Q9BRQ0
Protein name: Pygopus homolog 2